Pathway: urea cycle
Organism: Xenopus laevis (African clawed frog)

Class: Nitrogen metabolism

Sub-pathway: (N(omega)-L-arginino)succinate from L-aspartate and L-citrulline
Step 1 of 1: Argininosuccinate synthase, gene ass1, UniProt Q7ZWM4, EC 6.3.4.5
  L-citrulline + L-aspartate + ATP = 2-(N(omega)-L-arginino)succinate + AMP + diphosphate + H(+) [RHEA:10932]
  Location: Cytoplasm, cytosol
  Evidence for the pathway: by similarity

Sub-pathway: L-ornithine and urea from L-arginine
Step 1 of 1: Arginase-1, gene arg1, UniProt P30759, EC 3.5.3.1
  L-arginine + H2O = urea + L-ornithine [RHEA:20569]
  Cofactors: Mn(2+)
  Location: Cytoplasm, cytosol
  Function: Catalyzes the final step of the urea cycle by hydrolyzing L-arginine into urea, a nitrogenous waste product, and L-ornithine, a precursor to proline and polyamines; the urea cycle occurs primarily in the liver and, to a lesser extent, in the kidneys.
  Evidence for the pathway: by similarity
Step 1 of 1: Arginase, non-hepatic 1, gene arg2-a, UniProt Q91553, EC 3.5.3.1
  L-arginine + H2O = urea + L-ornithine [RHEA:20569]
  Cofactors: Mn(2+)
  Function: As well as its role in the urea cycle, may be involved in tissue remodeling.
  Evidence for the pathway: by similarity
Step 1 of 1: Arginase, non-hepatic 2, gene arg2-b, UniProt Q91554, EC 3.5.3.1
  L-arginine + H2O = urea + L-ornithine [RHEA:20569]
  Cofactors: Mn(2+)
  Evidence for the pathway: by similarity
Step 1 of 1: Arginase, non-hepatic 3, gene arg2-c, UniProt Q91555, EC 3.5.3.1
  L-arginine + H2O = urea + L-ornithine [RHEA:20569]
  Cofactors: Mn(2+)
  Function: As well as its role in the urea cycle, may be involved in tissue remodeling.
  Evidence for the pathway: by similarity
